NTRK3 (neurotrophic tyrosine kinase, receptor, type 3)
Signalling relations curated in SPIKE. Organism: Homo sapiens.

- Member of: RTKs (family); TrkA/B (family)
- Upstream: MIR765 inhibits (-) NTRK3. Luciferase activity assay [Muinos-Gimeno 2009, PMID 19370765]
- Upstream: MIR625 inhibits (-) NTRK3. Luciferase activity assay [Muinos-Gimeno 2009, PMID 19370765]
- Interacts with: PTPN1 (IP) [PMID 12237455, 16189514]; BEX3 (IP) [PMID 16189514]; SHC1 (IP) [PMID 16189514]; SQSTM1 (IP) [PMID 16189514]